TRNA-queuosine biosynthesis in Marinomonas sp. (strain MWYL1)

Class: tRNA modification

Member: S-adenosylmethionine:tRNA ribosyltransferase-isomerase, gene queA (Mmwyl1_2648), UniProt A6VYN2, EC 2.4.99.17
  7-aminomethyl-7-carbaguanosine(34) in tRNA + S-adenosyl-L-methionine = epoxyqueuosine(34) in tRNA + adenine + L-methionine + 2 H(+) [RHEA:32155]
  Location: Cytoplasm
  Function: Transfers and isomerizes the ribose moiety from AdoMet to the 7-aminomethyl group of 7-deazaguanine (preQ1-tRNA) to give epoxyqueuosine (oQ-tRNA).
  Evidence for the pathway: by sequence model
